Hist1h2bm: innate immunity interactions
Curated in InnateDB. Organism: Mus musculus.

- Eed interacts with Hist1h2bm (physical association). coimmunoprecipitation, stem cell, embryo, PMID 24457600; affinity chromatography technology, PMID 24457600